A biosynthetic gene cluster
Organism: Nostoc spongiaeforme var. tenue str. Carmeli (NCBI taxon 503013)
Biosynthetic class: ribosomal, RiPP (RiPP type Cyanobactin; precursor peptide tenE, core ATGCMC, ATACAC)
Locus: EU290741.1
Annotation: completeness complete, quality questionable.

Genes, in cluster order
- tenA (ACA04480.1; 663 aa, + strand): TenA. predicted role: biosynthetic; domains Peptidase_S8, cyanobactin_synth
- tenB (ACA04481.1; 82 aa, + strand): TenB. predicted role: biosynthetic, additional; domains triceptide_precursor
- tenC (ACA04482.1; 241 aa, + strand): TenC
- tenD (ACA04483.1; 777 aa, + strand): TenD. predicted role: biosynthetic, additional; domains Cyanobactin_D_RRE, Goadsporin_CD_RRE, NHLP_CD_RRE, YcaO, TIGR03604
- tenE (ACA04484.1; 93 aa, + strand): TenE. predicted role: biosynthetic; domains TIGR03678, cyanobactin_precursor
- tenF (ACA04485.1; 320 aa, + strand): TenF
- tenG (ACA04486.1; 1301 aa, + strand): TenG. predicted role: biosynthetic; domains PF00881, Peptidase_S8, cyanobactin_synth

Operon: tenE, tenG, tenC, tenB, tenF, tenD, tenA

References: PMID 18425112

This cluster makes tenuecyclamide A, tenuecyclamide C (MIBiG BGC0000480).

Compounds
- tenuecyclamide A: C19H20N6O4S2, 460.0987 Da; SMILES C[C@@H]1NC(=O)C2=CSC(=N2)[C@@H](C)NC(=O)C2=CSC(=N2)[C@H](C)NC(=O)C2=C(C)OC1=N2; bioactivity: antibacterial; database ids npatlas:NPA017309, pubchem:24762151
- tenuecyclamide C: C20H22N6O4S3, 506.0865 Da; SMILES CSCC[C@@H]1NC(=O)C2=CSC(CNC(=O)C3=C(C)OC(=N3)[C@H](C)NC(=O)C3=CSC1=N3)=N2; bioactivity: antibacterial; database ids npatlas:NPA013841, pubchem:10720367